One subsystem of Recon3D, a genome-scale metabolic model of Homo sapiens: 573 reactions and 55 genes (part 1 of 3).

1. Conversion of 6-beta-carboxy simvastatin lactone to acid form
   6'-beta-carboxy-simvastatin-lactone form + H2O => 6'-beta-carboxy-simvastatin-acid form + H+  (cytosol)
   Genes: PON3

2. Efflux of 6-beta-carboxy-simvastatin-acid form into bile
   6'-beta-carboxy-simvastatin-acid form [cytosol] + ATP [cytosol] + H2O [cytosol] => 6'-beta-carboxy-simvastatin-acid form [extracellular space] + ADP [cytosol] + H+ [cytosol] + Phosphate [cytosol]

3. Uptake of 6-beta-hydroxy-lovastatin by hepatocytes
   6'-beta-hydroxy-lovastatin lactone form [extracellular space] <=> 6'-beta-hydroxy-lovastatin lactone form [cytosol]

4. Conversion of lactone form of 6-beta-hydroxy-lovastatin to acid form
   6'-beta-hydroxy-lovastatin lactone form + H2O => 6'-beta-hydroxy-lovastatin-acid form + H+  (cytosol)
   Genes: PON3

5. Acid catalyzed rearrangement of 6-beta-hydroxy-lovastatin-acid form
   6'-beta-hydroxy-lovastatin-acid form => 3'-hydroxy-iso-delta-4',5'-hydroxy acid form of lovastatin  (cytosol)

6. Release of 3-hydroxy-iso-delta-4,5-hydroxy acid form of lovastatin into bile
   ATP [cytosol] + H2O [cytosol] + 3'-hydroxy-iso-delta-4',5'-hydroxy acid form of lovastatin [cytosol] => ADP [cytosol] + H+ [cytosol] + 3'-hydroxy-iso-delta-4',5'-hydroxy acid form of lovastatin [extracellular space] + Phosphate [cytosol]
   Genes: ABCB1

7. 6HLVSTACIDitr
   6'-beta-hydroxy-lovastatin-acid form [endoplasmic reticulum] <=> 6'-beta-hydroxy-lovastatin-acid form [cytosol]

8. 6HLVSTitr
   6'-beta-hydroxy-lovastatin lactone form [endoplasmic reticulum] <=> 6'-beta-hydroxy-lovastatin lactone form [cytosol]

9. Conversion of 6-beta-hydroxy-methyl simvastatin lactone to acid form
   6'-beta-hydroxy-methyl-simvastatin-lactone form + H2O => 6'-beta-hydroxy-methyl-simvastatin-acid form + H+  (cytosol)
   Genes: PON3

10. Efflux of 6-beta-hydroxy-methyl-simvastatin-acid into bile
   6'-beta-hydroxy-methyl-simvastatin-acid form [cytosol] + ATP [cytosol] + H2O [cytosol] => 6'-beta-hydroxy-methyl-simvastatin-acid form [extracellular space] + ADP [cytosol] + H+ [cytosol] + Phosphate [cytosol]

11. Uptake of 6-exomethylene-lovastatin by hepatocytes
   6'-exomethylene-lovastatin lactone form [extracellular space] <=> 6'-exomethylene-lovastatin lactone form [cytosol]

12. Conversion of lactone form of 6-exomethylene-lovastatin to acid form
   6'-exomethylene-lovastatin lactone form + H2O => 6'-exomethylene-lovastatin-acid form + H+  (cytosol)
   Genes: PON3

13. 6MELVACIDitr
   6'-exomethylene-lovastatin-acid form [endoplasmic reticulum] <=> 6'-exomethylene-lovastatin-acid form [cytosol]

14. Release of 6-exomethylene-lovastatin-acid form into bile
   6'-exomethylene-lovastatin-acid form [cytosol] + ATP [cytosol] + H2O [cytosol] => 6'-exomethylene-lovastatin-acid form [extracellular space] + ADP [cytosol] + H+ [cytosol] + Phosphate [cytosol]
   Genes: ABCB1

15. 6MELVSTitr
   6'-exomethylene-lovastatin lactone form [endoplasmic reticulum] <=> 6'-exomethylene-lovastatin lactone form [cytosol]

16. Exit of 6-hydroxy-fluvastatin-glucuronide into hepatic vein for excretion in urine
   6-hydroxy-fluvastatin-glucuronide [cytosol] <=> 6-hydroxy-fluvastatin-glucuronide [extracellular space]

17. Release of S-carboxy ibuprofen glucuronide into hepatic vein
   S-carboxy ibuprofen glucuronide [cytosol] <=> S-carboxy ibuprofen glucuronide [extracellular space]

18. Uptake of allopurinol by the enterocytes
   Allopurinol [extracellular space] + H+ [extracellular space] => Allopurinol [cytosol] + H+ [cytosol]
   Genes: SLC28A3

19. Oxidation of allopurinol to oxypurinol in hepatocytes
   Allopurinol + H2O + O2 => Hydrogen peroxide + Oxypurinol  (cytosol)
   Genes: XDH or AOX1

20. Conjugation of oxypurinol to oxypurinol-1-riboside
   Oxypurinol + Udp-ribose => H+ + Oxypurinol-1-riboside + UDP  (cytosol)

21. Release of oxypurinol-1-riboside into hepatic vein
   Oxypurinol-1-riboside [cytosol] <=> Oxypurinol-1-riboside [extracellular space]

22. Conjugation of oxypurinol to oxypurinol-7-riboside
   Oxypurinol + Udp-ribose => H+ + Oxypurinol-7-riboside + UDP  (cytosol)

23. Release of oxypurinol-7-riboside into hepatic vein
   Oxypurinol-7-riboside [cytosol] <=> Oxypurinol-7-riboside [extracellular space]

24. Uptake of oxypurinol by hepatocytes
   Oxypurinol [extracellular space] <=> Oxypurinol [cytosol]
   Genes: SLC22A7

25. Release of oxypurinol into portal blood
   H+ [cytosol] + Oxypurinol [cytosol] <=> H+ [extracellular space] + Oxypurinol [extracellular space]

26. Uptake of allopurinol by the hepatocytes
   Allopurinol [extracellular space] <=> Allopurinol [cytosol]
   Genes: SLC22A7

27. Efflux of AM1Ac-cyclosporine into hepatic vein
   AM1Ac (cyclosporine) [cytosol] <=> AM1Ac (cyclosporine) [extracellular space]

28. Exit of deoxy-fluvastatin-dinor into hepatic vein for excretion in urine
   Deoxy-fluvastatin-dinor [cytosol] <=> Deoxy-fluvastatin-dinor [extracellular space]

29. Efflux of N-desisopropyl-fluvastatin into bile for excretion into faeces
   ATP [cytosol] + N-desisopropyl-fluvastatin [cytosol] + H2O [cytosol] => ADP [cytosol] + N-desisopropyl-fluvastatin [extracellular space] + H+ [cytosol] + Phosphate [cytosol]

30. Efflux of 31-O-Desmethyl,19-Hydroxy,37, 39-Epoxy-tacrolimus into bile
   ATP [cytosol] + 31-O-Desmethyl,19-Hydroxy,37, 39-Epoxy-tacrolimus [cytosol] + H2O [cytosol] => ADP [cytosol] + 31-O-Desmethyl,19-Hydroxy,37, 39-Epoxy-tacrolimus [extracellular space] + H+ [cytosol] + Phosphate [cytosol]

31. Exit of 31-O-Desmethyl,19-Hydroxy,37, 39-Epoxy-tacrolimus into hepatic vein
   31-O-Desmethyl,19-Hydroxy,37, 39-Epoxy-tacrolimus [cytosol] => 31-O-Desmethyl,19-Hydroxy,37, 39-Epoxy-tacrolimus [extracellular space]

32. Exit of des-isopropyl-dihydro-fluvastatin-tetranor-glucuronide into hepatic vein for excretion in urine
   Des-isopropyl-dihydro-fluvastatin-tetranor-glucuronide [cytosol] <=> Des-isopropyl-dihydro-fluvastatin-tetranor-glucuronide [extracellular space]

33. Exit of des-isopropyl-dihydro-fluvastatin-tetranor into hepatic vein for excretion in urine
   Des-isopropyl-dihydro-fluvastatin-tetranor [cytosol] <=> Des-isopropyl-dihydro-fluvastatin-tetranor [extracellular space]

34. Efflux of glucuronide-thiomethyl-acetaminophen conjugate into hepatic vein
   ATP [cytosol] + Glucuronide-thiomethyl-acetaminophen conjugate [cytosol] + H2O [cytosol] => ADP [cytosol] + Glucuronide-thiomethyl-acetaminophen conjugate [extracellular space] + H+ [cytosol] + Phosphate [cytosol]

35. Passive diffusion of ibuprofen R
   Ibuprofen-R [extracellular space] <=> Ibuprofen-R [cytosol]

36. IBUP Ritr
   Ibuprofen-R [cytosol] <=> Ibuprofen-R [endoplasmic reticulum]

37. Oxidation of R-ibuprofen to 2-hydroxy-ibuprofen in heaptocytes
   H+ + Ibuprofen-R + NADPH + O2 => 2-hydroxy-R-ibuprofen + H2O + NADP+  (endoplasmic reticulum)
   Genes: CYP2C9 or CYP2C8 or CYP3A4 or CYP2C19

38. 2HIBUP Ritr
   2-hydroxy-R-ibuprofen [endoplasmic reticulum] <=> 2-hydroxy-R-ibuprofen [cytosol]

39. Release of R-2-hydroxy-ibuprofen into hepatic vein
   2-hydroxy-R-ibuprofen [cytosol] <=> 2-hydroxy-R-ibuprofen [extracellular space]

40. Oxidation of R-ibuprofen to 3-hydroxy-ibuprofen in heaptocytes
   H+ + Ibuprofen-R + NADPH + O2 => 3-hydroxy R-ibuprofen + H2O + NADP+  (endoplasmic reticulum)
   Genes: CYP2C9 or CYP2C8 or CYP3A4 or CYP2C19

41. 3HIBUP Ritr
   3-hydroxy R-ibuprofen [endoplasmic reticulum] <=> 3-hydroxy R-ibuprofen [cytosol]

42. Release of R-3-hydroxy-ibuprofen into hepatic vein
   3-hydroxy R-ibuprofen [cytosol] <=> 3-hydroxy R-ibuprofen [extracellular space]

43. Oxidation of R-3-hydroxy ibuprofen to R-carboxy ibuprofen
   3-hydroxy R-ibuprofen + O2 => R-carboxy ibuprofen + H2O + H+  (cytosol)
   Genes: CYP2C9

44. Release of R-carboxy ibuprofen into hepatic vein
   R-carboxy ibuprofen [cytosol] <=> R-carboxy ibuprofen [extracellular space]

45. Thioesterification of ibuprofen R in hepatocytes
   ATP + CoA + Ibuprofen-R => AMP + Ibuprofen-CoA-R form + Diphosphate  (cytosol)
   Genes: ACSL1

46. Chiral conversion of R to S form of iburpofen in hepatocytes
   Ibuprofen-CoA-R form <=> Ibuprofen-CoA-S form  (cytosol)
   Genes: AMACR

47. Taurine conjugation of S-ibuprofen
   Ibuprofen-CoA-S form + Taurine => CoA + H+ + Taurine conjugate of S-ibuprofen  (cytosol)

48. Release of taurine conjugate of S-ibuprofen into hepatic vein
   Taurine conjugate of S-ibuprofen [cytosol] <=> Taurine conjugate of S-ibuprofen [extracellular space]

49. Hydrolysis of ibuprofen-CoA in hepatocytes
   H2O + Ibuprofen-CoA-S form => CoA + H+ + Ibuprofen-S  (cytosol)
   Genes: ACOT2 or ACOT4 or ACOT8 or ACOT11

50. Biliary excretion of ibuprofen from hepatocytes
   ATP [cytosol] + H2O [cytosol] + Ibuprofen-S [cytosol] => ADP [cytosol] + H+ [cytosol] + Ibuprofen-S [extracellular space] + Phosphate [cytosol]

51. Uptake of ibuprofen-S into hepatocytes
   Ibuprofen-S [extracellular space] + Urate [cytosol] <=> Ibuprofen-S [cytosol] + Urate [extracellular space]

52. IBUP Sitr
   Ibuprofen-S [cytosol] <=> Ibuprofen-S [endoplasmic reticulum]

53. Glucuronidation of ibuprofen in hepatocytes
   Ibuprofen-S + UDP-D-glucuronate => Ibuprofen acyl glucuronide + UDP  (endoplasmic reticulum)
   Genes: UGT1A3 or UGT1A9 or UGT2B7

54. IBUPGLUCitr
   Ibuprofen acyl glucuronide [endoplasmic reticulum] <=> Ibuprofen acyl glucuronide [cytosol]

55. Uptake of ibuprofen acyl glucuronide into hepatocytes
   Ibuprofen acyl glucuronide [extracellular space] <=> Ibuprofen acyl glucuronide [cytosol]

56. Release of iboprofen acyl glucuronides into the portal blood
   ATP [cytosol] + H2O [cytosol] + Ibuprofen acyl glucuronide [cytosol] => ADP [cytosol] + H+ [cytosol] + Ibuprofen acyl glucuronide [extracellular space] + Phosphate [cytosol]

57. Oxidation of S-ibuprofen to 1-hydroxy ibuprofen
   H+ + Ibuprofen-S + NADPH + O2 => 1-hydroxy S-ibuprofen + H2O + NADP+  (endoplasmic reticulum)
   Genes: CYP2C9

58. 1HIBUP Sitr
   1-hydroxy S-ibuprofen [endoplasmic reticulum] <=> 1-hydroxy S-ibuprofen [cytosol]

59. Release of 1-hydroxy-ibuprofen into hepatic vein
   1-hydroxy S-ibuprofen [cytosol] <=> 1-hydroxy S-ibuprofen [extracellular space]

60. Glucuronidation of 1-hydroxy ibuprofen
   1-hydroxy S-ibuprofen + UDP-D-glucuronate => 1-hydroxy S-ibuprofen-glucuronide + UDP  (endoplasmic reticulum)
   Genes: UGT1A3 or UGT1A9 or UGT2B7

61. 1HIBUPGLUitr
   1-hydroxy S-ibuprofen-glucuronide [endoplasmic reticulum] <=> 1-hydroxy S-ibuprofen-glucuronide [cytosol]

62. Release of 1-hydroxy S-ibuprofen-glucuronide into hepatic vein
   1-hydroxy S-ibuprofen-glucuronide [cytosol] <=> 1-hydroxy S-ibuprofen-glucuronide [extracellular space]

63. Oxidation of S-ibuprofen to 2-hydroxy-ibuprofen in heaptocytes
   H+ + Ibuprofen-S + NADPH + O2 => 2-hydroxy-S-ibuprofen + H2O + NADP+  (endoplasmic reticulum)
   Genes: CYP2C9 or CYP2C8 or CYP3A4 or CYP2C19

64. 2HIBUP Sitr
   2-hydroxy-S-ibuprofen [endoplasmic reticulum] <=> 2-hydroxy-S-ibuprofen [cytosol]

65. Release of S-2-hydroxy-ibuprofen into hepatic vein
   2-hydroxy-S-ibuprofen [cytosol] <=> 2-hydroxy-S-ibuprofen [extracellular space]

66. Glucuronidation of S-2-hydroxy ibuprofen
   2-hydroxy-S-ibuprofen + UDP-D-glucuronate => 2-hydroxy S-ibuprofen-glucuronide + UDP  (endoplasmic reticulum)
   Genes: UGT1A3 or UGT1A9 or UGT2B7

67. 2HIBUPGLUC Sitr
   2-hydroxy S-ibuprofen-glucuronide [endoplasmic reticulum] <=> 2-hydroxy S-ibuprofen-glucuronide [cytosol]

68. Release of 2-hydroxy S-ibuprofen-glucuronide into hepatic vein
   2-hydroxy S-ibuprofen-glucuronide [cytosol] <=> 2-hydroxy S-ibuprofen-glucuronide [extracellular space]

69. Oxidation of S-ibuprofen to 3-hydroxy-ibuprofen in heaptocytes
   H+ + Ibuprofen-S + NADPH + O2 => 3-hydroxy S-ibuprofen + H2O + NADP+  (endoplasmic reticulum)
   Genes: CYP2C9 or CYP2C8 or CYP3A4 or CYP2C19

70. 3HIBUP Sitr
   3-hydroxy S-ibuprofen [endoplasmic reticulum] <=> 3-hydroxy S-ibuprofen [cytosol]

71. Release of S-3-hydroxy-ibuprofen into hepatic vein
   3-hydroxy S-ibuprofen [cytosol] <=> 3-hydroxy S-ibuprofen [extracellular space]

72. Oxidation of S-3-hydroxy ibuprofen to S-carboxy ibuprofen
   3-hydroxy S-ibuprofen + O2 => S-carboxy ibuprofen + H2O + H+  (cytosol)
   Genes: CYP2C9

73. Release of S-carboxy ibuprofen into hepatic vein
   S-carboxy ibuprofen [cytosol] <=> S-carboxy ibuprofen [extracellular space]

74. CARIBUP Sitr
   S-carboxy ibuprofen [cytosol] <=> S-carboxy ibuprofen [endoplasmic reticulum]

75. Glucuronidation of S-carboxy ibuprofen
   S-carboxy ibuprofen + UDP-D-glucuronate => S-carboxy ibuprofen glucuronide + UDP  (endoplasmic reticulum)
   Genes: UGT1A3 or UGT1A9 or UGT2B7

76. CARIBUPGLU Sitr
   S-carboxy ibuprofen glucuronide [cytosol] <=> S-carboxy ibuprofen glucuronide [endoplasmic reticulum]

77. Glucuronidation of S-3-hydroxy ibuprofen
   3-hydroxy S-ibuprofen + UDP-D-glucuronate => 3-hydroxy S-ibuprofen-glucuronide + UDP  (endoplasmic reticulum)
   Genes: UGT1A3 or UGT1A9 or UGT2B7

78. 3HIBUPGLUC Sitr
   3-hydroxy S-ibuprofen-glucuronide [endoplasmic reticulum] <=> 3-hydroxy S-ibuprofen-glucuronide [cytosol]

79. Release of 3-hydroxy S-ibuprofen-glucuronide into hepatic vein
   3-hydroxy S-ibuprofen-glucuronide [cytosol] <=> 3-hydroxy S-ibuprofen-glucuronide [extracellular space]

80. Passive diffusion of ibuprofen S
   Ibuprofen-S [extracellular space] <=> Ibuprofen-S [cytosol]

81. Uptake of ibuprofen-R into hepatocytes
   Ibuprofen-R [extracellular space] + Urate [cytosol] <=> Ibuprofen-R [cytosol] + Urate [extracellular space]

82. Uptake of Losartan-E3174 into hepatocytes via diffusion
   Losartan-E3174/ losartan-M6 [extracellular space] <=> Losartan-E3174/ losartan-M6 [cytosol]

83. Uptake of Losartan-E3174 into hepatocytes
   Chloride [cytosol] + Losartan-E3174/ losartan-M6 [extracellular space] <=> Chloride [extracellular space] + Losartan-E3174/ losartan-M6 [cytosol]

84. Uptake of Losartan-N2-glucuronide / Losartan-M7 into hepatocytes
   Chloride [cytosol] + Losartan-N2-glucuronide / Losartan-M7 [extracellular space] <=> Chloride [extracellular space] + Losartan-N2-glucuronide / Losartan-M7 [cytosol]

85. Uptake of losartan via antiport into enterocytes
   Chloride [cytosol] + Losartan [extracellular space] <=> Chloride [extracellular space] + Losartan [cytosol]

86. Efflux of Torasemide-M1 into hepatic vein
   Chloride [extracellular space] + Torasemide-M1 [cytosol] <=> Chloride [cytosol] + Torasemide-M1 [extracellular space]

87. Efflux of Torasemide-M3 into hepatic vein
   Chloride [extracellular space] + Torasemide-M3 [cytosol] <=> Chloride [cytosol] + Torasemide-M3 [extracellular space]

88. Efflux of Torasemide-M5 into hepatic vein
   Chloride [extracellular space] + Torasemide-M5 [cytosol] <=> Chloride [cytosol] + Torasemide-M5 [extracellular space]

89. Efflux of Torasemide into hepatic vein
   Chloride [extracellular space] + Torasemide [cytosol] <=> Chloride [cytosol] + Torasemide [extracellular space]

90. Uptake of torasemide into enterocytes via diffusion
   Torasemide [extracellular space] <=> Torasemide [cytosol]

91. TMDitr
   Torasemide [cytosol] <=> Torasemide [endoplasmic reticulum]

92. Tolyl methylhydroxylation of torasemide in hepatocytes
   H+ + NADPH + O2 + Torasemide => H2O + NADP+ + Torasemide-M1  (endoplasmic reticulum)
   Genes: CYP2C9

93. Oxidation of torasemide-M1 to M5 in hepatocytes
   O2 + Torasemide-M1 => H2O + H+ + Torasemide-M5  (endoplasmic reticulum)
   Genes: CYP2C9

94. TMDM5itr
   Torasemide-M5 [cytosol] <=> Torasemide-M5 [endoplasmic reticulum]

95. TMDM1itr
   Torasemide-M1 [endoplasmic reticulum] <=> Torasemide-M1 [cytosol]

96. Hydroxylation of torasemide to torasemide-M3 in hepatocytes
   H+ + NADPH + O2 + Torasemide => H2O + NADP+ + Torasemide-M3  (endoplasmic reticulum)

97. TMDM3itr
   Torasemide-M3 [cytosol] <=> Torasemide-M3 [endoplasmic reticulum]

98. Uptake of torasemide into enterocytes via antiport
   Bicarbonate [cytosol] + Torasemide [extracellular space] <=> Bicarbonate [extracellular space] + Torasemide [cytosol]

99. Uptake of 2-hydroxy-atorvastatin-acid into hepatocytes
   2-hydroxy-atorvastatin-acid / ortho-hydroxy-atorvastatin acid [extracellular space] + Bicarbonate [cytosol] <=> 2-hydroxy-atorvastatin-acid / ortho-hydroxy-atorvastatin acid [cytosol] + Bicarbonate [extracellular space]
   Genes: SLCO1B1 or SLCO2B1

100. 2HATVACIDitr
   2-hydroxy-atorvastatin-acid / ortho-hydroxy-atorvastatin acid [endoplasmic reticulum] <=> 2-hydroxy-atorvastatin-acid / ortho-hydroxy-atorvastatin acid [cytosol]

101. Conversion of 2-hydroxy-atorvastatin-acid to its lactone form in hepatocytes
   2-hydroxy-atorvastatin-acid / ortho-hydroxy-atorvastatin acid + ATP => 2-hydroxy-atorvastatin-lactone / ortho-hydroxy-atorvastatin lactone + AMP + Diphosphate  (cytosol)

102. Uptake of 2-hydroxy-atorvastatin-lactone into hepatocytes
   2-hydroxy-atorvastatin-lactone / ortho-hydroxy-atorvastatin lactone [extracellular space] + Bicarbonate [cytosol] <=> 2-hydroxy-atorvastatin-lactone / ortho-hydroxy-atorvastatin lactone [cytosol] + Bicarbonate [extracellular space]
   Genes: SLCO1B1 or SLCO2B1

103. Conversion of 2-hydroxy-atorvastatin-lactone to its acid form in hepatocytes
   2-hydroxy-atorvastatin-lactone / ortho-hydroxy-atorvastatin lactone + H2O => 2-hydroxy-atorvastatin-acid / ortho-hydroxy-atorvastatin acid + H+  (cytosol)
   Genes: PON3

104. Efflux of 2-hydroxy-atorvastatin-acid into bile
   2-hydroxy-atorvastatin-acid / ortho-hydroxy-atorvastatin acid [cytosol] + ATP [cytosol] + H2O [cytosol] => 2-hydroxy-atorvastatin-acid / ortho-hydroxy-atorvastatin acid [extracellular space] + ADP [cytosol] + H+ [cytosol] + Phosphate [cytosol]
   Genes: ABCC2 or ABCB1

105. Efflux of 2-hydroxy-atorvastatin-acid into portal blood
   2-hydroxy-atorvastatin-acid / ortho-hydroxy-atorvastatin acid [cytosol] <=> 2-hydroxy-atorvastatin-acid / ortho-hydroxy-atorvastatin acid [extracellular space]

106. Efflux of 2-hydroxy-atorvastatin-lactone into bile
   2-hydroxy-atorvastatin-lactone / ortho-hydroxy-atorvastatin lactone [cytosol] + ATP [cytosol] + H2O [cytosol] => 2-hydroxy-atorvastatin-lactone / ortho-hydroxy-atorvastatin lactone [extracellular space] + ADP [cytosol] + H+ [cytosol] + Phosphate [cytosol]
   Genes: ABCC2 or ABCB1

107. Efflux of 2-hydroxy-atorvastatin-lactone into portal blood
   2-hydroxy-atorvastatin-lactone / ortho-hydroxy-atorvastatin lactone [cytosol] <=> 2-hydroxy-atorvastatin-lactone / ortho-hydroxy-atorvastatin lactone [extracellular space]

108. Uptake of 3-alpha-5-beta-dihydroxy pravastatin by hepatocytes
   3'-alpha,5'beta-dihydroxy-pravastatin / 3'-alpha5'beta6'beta-trihydroxy pravastatin [extracellular space] + Bicarbonate [cytosol] <=> 3'-alpha,5'beta-dihydroxy-pravastatin / 3'-alpha5'beta6'beta-trihydroxy pravastatin [cytosol] + Bicarbonate [extracellular space]
   Genes: SLCO1B1 or SLCO2B1

109. 3-alpha-5-beta-dihydroxy pravastatin exit into portal blood
   3'-alpha,5'beta-dihydroxy-pravastatin / 3'-alpha5'beta6'beta-trihydroxy pravastatin [cytosol] <=> 3'-alpha,5'beta-dihydroxy-pravastatin / 3'-alpha5'beta6'beta-trihydroxy pravastatin [extracellular space]

110. 35DHPVSitr
   3'-alpha,5'beta-dihydroxy-pravastatin / 3'-alpha5'beta6'beta-trihydroxy pravastatin [endoplasmic reticulum] <=> 3'-alpha,5'beta-dihydroxy-pravastatin / 3'-alpha5'beta6'beta-trihydroxy pravastatin [cytosol]

111. Uptake of atorvastatin by enterocytes
   Atorvastatin-acid [extracellular space] + Bicarbonate [cytosol] <=> Atorvastatin-acid [cytosol] + Bicarbonate [extracellular space]
   Genes: SLCO2B1

112. Lactonization of atorvastatin in hepatocytes
   ATP + Atorvastatin-acid => AMP + Atorvastatin-lactone + Diphosphate  (cytosol)

113. Passive diffusion of atorvastatin lactone into hepatocytes
   Atorvastatin-lactone [extracellular space] <=> Atorvastatin-lactone [cytosol]

114. Efflux of atorvastatin lactone by P-gp from the enterocytes into lumen
   ATP [cytosol] + Atorvastatin-lactone [cytosol] + H2O [cytosol] => ADP [cytosol] + Atorvastatin-lactone [extracellular space] + H+ [cytosol] + Phosphate [cytosol]
   Genes: ABCB1

115. Uptake of atorvastatin-lactone into hepatocytes
   Atorvastatin-lactone [extracellular space] + Bicarbonate [cytosol] <=> Atorvastatin-lactone [cytosol] + Bicarbonate [extracellular space]
   Genes: SLCO1B1 or SLCO2B1

116. Conversion of lactone to acid form of atorvastatin in hepatocytes
   Atorvastatin-lactone + H2O => Atorvastatin-acid + H+  (cytosol)
   Genes: PON3

117. Passive diffusion of atorvastatin into enterocytes
   Atorvastatin-acid [extracellular space] <=> Atorvastatin-acid [cytosol]

118. Efflux of atorvastatin acid by P-gp from the enterocytes into lumen
   ATP [cytosol] + Atorvastatin-acid [cytosol] + H2O [cytosol] => ADP [cytosol] + Atorvastatin-acid [extracellular space] + H+ [cytosol] + Phosphate [cytosol]
   Genes: ABCB1

119. Uptake of atorvastatin by enterocytes by MCT1
   Atorvastatin-acid [extracellular space] + H+ [extracellular space] <=> Atorvastatin-acid [cytosol] + H+ [cytosol]
   Genes: SLC16A1

120. ATVACIDitr
   Atorvastatin-acid [cytosol] <=> Atorvastatin-acid [endoplasmic reticulum]

121. Oxidation of atorvastatin acid to 2-hydroxy-atorvastatin-acid in hepatocytes
   Atorvastatin-acid + H+ + NADPH + O2 => 2-hydroxy-atorvastatin-acid / ortho-hydroxy-atorvastatin acid + H2O + NADP+  (endoplasmic reticulum)
   Genes: CYP3A4 or CYP3A5 or CYP2C8

122. Glucuronidation of 2-hydroxy-atorvastatin-acid in hepatocytes
   2-hydroxy-atorvastatin-acid / ortho-hydroxy-atorvastatin acid + UDP-D-glucuronate => 2-hydroxy-atorvastatin-acyl-glucuronide + UDP  (endoplasmic reticulum)
   Genes: UGT1A3 or UGT1A4

123. 2HATVACIDGLUCitr
   2-hydroxy-atorvastatin-acyl-glucuronide [endoplasmic reticulum] <=> 2-hydroxy-atorvastatin-acyl-glucuronide [cytosol]

124. Efflux of 2-hydroxy-atorvastatin-acyl-glucuronide into bile
   2-hydroxy-atorvastatin-acyl-glucuronide [cytosol] + ATP [cytosol] + H2O [cytosol] => 2-hydroxy-atorvastatin-acyl-glucuronide [extracellular space] + ADP [cytosol] + H+ [cytosol] + Phosphate [cytosol]
   Genes: ABCC2 or ABCB1

125. Oxidation of atorvastatin acid to 4-hydroxy-atorvastatin-acid in hepatocytes
   Atorvastatin-acid + H+ + NADPH + O2 => 4-hydroxy-atorvastatin-acid / para-hydroxy-atorvastatin acid + H2O + NADP+  (endoplasmic reticulum)
   Genes: CYP3A4 or CYP3A5 or CYP2C8

126. 4HATVACIDitr
   4-hydroxy-atorvastatin-acid / para-hydroxy-atorvastatin acid [endoplasmic reticulum] <=> 4-hydroxy-atorvastatin-acid / para-hydroxy-atorvastatin acid [cytosol]

127. Efflux of 4-hydroxy-atorvastatin-acid into bile
   4-hydroxy-atorvastatin-acid / para-hydroxy-atorvastatin acid [cytosol] + ATP [cytosol] + H2O [cytosol] => 4-hydroxy-atorvastatin-acid / para-hydroxy-atorvastatin acid [extracellular space] + ADP [cytosol] + H+ [cytosol] + Phosphate [cytosol]
   Genes: ABCC2 or ABCB1

128. Efflux of 4-hydroxy-atorvastatin-acid into portal blood
   4-hydroxy-atorvastatin-acid / para-hydroxy-atorvastatin acid [cytosol] <=> 4-hydroxy-atorvastatin-acid / para-hydroxy-atorvastatin acid [extracellular space]

129. Uptake of 4-hydroxy-atorvastatin-acid into hepatocytes
   4-hydroxy-atorvastatin-acid / para-hydroxy-atorvastatin acid [extracellular space] + Bicarbonate [cytosol] <=> 4-hydroxy-atorvastatin-acid / para-hydroxy-atorvastatin acid [cytosol] + Bicarbonate [extracellular space]
   Genes: SLCO1B1 or SLCO2B1

130. Conversion of 4-hydroxy-atorvastatin-lactone to its acid form in hepatocytes
   4-hydroxy-atorvastatin-acid / para-hydroxy-atorvastatin acid + ATP => 4-hydroxy-atorvastatin-lactone / para-hydroxy-atorvastatin lactone + AMP + Diphosphate  (cytosol)

131. Conversion of 4-hydroxy-atorvastatin-lactone to its acid form in hepatocytes
   4-hydroxy-atorvastatin-lactone / para-hydroxy-atorvastatin lactone + H2O => 4-hydroxy-atorvastatin-acid / para-hydroxy-atorvastatin acid + H+  (cytosol)
   Genes: PON3

132. Efflux of 4-hydroxy-atorvastatin-lactone into bile
   4-hydroxy-atorvastatin-lactone / para-hydroxy-atorvastatin lactone [cytosol] + ATP [cytosol] + H2O [cytosol] => 4-hydroxy-atorvastatin-lactone / para-hydroxy-atorvastatin lactone [extracellular space] + ADP [cytosol] + H+ [cytosol] + Phosphate [cytosol]
   Genes: ABCC2 or ABCB1

133. Efflux of 4-hydroxy-atorvastatin-lactone into portal blood
   4-hydroxy-atorvastatin-lactone / para-hydroxy-atorvastatin lactone [cytosol] <=> 4-hydroxy-atorvastatin-lactone / para-hydroxy-atorvastatin lactone [extracellular space]

134. Uptake of 4-hydroxy-atorvastatin-lactone into hepatocytes
   4-hydroxy-atorvastatin-lactone / para-hydroxy-atorvastatin lactone [extracellular space] + Bicarbonate [cytosol] <=> 4-hydroxy-atorvastatin-lactone / para-hydroxy-atorvastatin lactone [cytosol] + Bicarbonate [extracellular space]
   Genes: SLCO1B1 or SLCO2B1

135. 4HATVLACitr
   4-hydroxy-atorvastatin-lactone / para-hydroxy-atorvastatin lactone [endoplasmic reticulum] <=> 4-hydroxy-atorvastatin-lactone / para-hydroxy-atorvastatin lactone [cytosol]

136. Uptake of rosuvastatin by enterocytes
   Bicarbonate [cytosol] + Rosuvastatin [extracellular space] <=> Bicarbonate [extracellular space] + Rosuvastatin [cytosol]
   Genes: SLCO1A2 or SLCO2B1

137. Uptake of 3-hydroxy pravastatin by hepatocytes
   3'-S-hydroxy-pravastatin [extracellular space] + Bicarbonate [cytosol] <=> 3'-S-hydroxy-pravastatin [cytosol] + Bicarbonate [extracellular space]
   Genes: SLCO1B1 or SLCO2B1

138. Efflux of 3-S-hydroxy-pravastatin into bile
   3'-S-hydroxy-pravastatin [cytosol] + ATP [cytosol] + H2O [cytosol] => 3'-S-hydroxy-pravastatin [extracellular space] + ADP [cytosol] + H+ [cytosol] + Phosphate [cytosol]
   Genes: ABCC2 or ABCG2 or ABCB11

139. 3-hydroxy pravastatin exit into portal blood
   3'-S-hydroxy-pravastatin [cytosol] <=> 3'-S-hydroxy-pravastatin [extracellular space]

140. 3HPVSitr
   3'-S-hydroxy-pravastatin [endoplasmic reticulum] <=> 3'-S-hydroxy-pravastatin [cytosol]

141. 3HPVSCOAhc
   3'-S-hydroxy-pravastatin + ATP + CoA => 3'-S-hydroxy-pravastatin-CoA + AMP + Diphosphate  (cytosol)

142. 3HPVSCOAitm
   3'-S-hydroxy-pravastatin-CoA [mitochondria] <=> 3'-S-hydroxy-pravastatin-CoA [cytosol]

143. 3HPVSCOAitx
   3'-S-hydroxy-pravastatin-CoA [cytosol] <=> 3'-S-hydroxy-pravastatin-CoA [peroxisome/glyoxysome]

144. Beta oxidation of 3-S-hydroxy-pravastatin-CoA to tetranor-CoA in hepatocytes, peroxisomes
   3'-S-hydroxy-pravastatin-CoA + 2 CoA + 2 H2O + 2 NAD+ + O2 => 3'-S-hydroxy-pravastatin-tetranor-CoA + 2 Acetyl-CoA + 2 Hydrogen peroxide + 2 H+ + 2 NADH  (peroxisome/glyoxysome)
   Genes: ACOX1 or EHHADH or HSD17B4 or ACAA1

145. 3HPVSTETCOAitx
   3'-S-hydroxy-pravastatin-tetranor-CoA [peroxisome/glyoxysome] <=> 3'-S-hydroxy-pravastatin-tetranor-CoA [cytosol]

146. 3HPVSTETCOAitm
   3'-S-hydroxy-pravastatin-tetranor-CoA [mitochondria] <=> 3'-S-hydroxy-pravastatin-tetranor-CoA [cytosol]

147. 3HPVSTEThc
   3'-S-hydroxy-pravastatin-tetranor-CoA + H2O => 3'-S-hydroxy-pravastatin-tetranor + CoA + H+  (cytosol)

148. Efflux of 3-S-hydroxy-pravastatin-tetranor into bile
   3'-S-hydroxy-pravastatin-tetranor [cytosol] + ATP [cytosol] + H2O [cytosol] => 3'-S-hydroxy-pravastatin-tetranor [extracellular space] + ADP [cytosol] + H+ [cytosol] + Phosphate [cytosol]
   Genes: ABCC2 or ABCG2 or ABCB11

149. Exit of 3-S-hydroxy-pravastatin-tetranor into hepatic vein
   3'-S-hydroxy-pravastatin-tetranor [cytosol] <=> 3'-S-hydroxy-pravastatin-tetranor [extracellular space]

150. Uptake of 3-alpha-iso-pravastatin by hepatocytes
   3-alpha-iso-pravastatin [extracellular space] + Bicarbonate [cytosol] <=> 3-alpha-iso-pravastatin [cytosol] + Bicarbonate [extracellular space]
   Genes: SLCO1B1 or SLCO2B1

151. Efflux of 3-alpha-iso-pravastatin into bile
   3-alpha-iso-pravastatin [cytosol] + ATP [cytosol] + H2O [cytosol] => 3-alpha-iso-pravastatin [extracellular space] + ADP [cytosol] + H+ [cytosol] + Phosphate [cytosol]
   Genes: ABCC2 or ABCG2 or ABCB11

152. 3-alpha-iso-pravastatin exit into portal blood
   3-alpha-iso-pravastatin [cytosol] <=> 3-alpha-iso-pravastatin [extracellular space]

153. 3ISPVSitr
   3-alpha-iso-pravastatin [endoplasmic reticulum] <=> 3-alpha-iso-pravastatin [cytosol]

154. Uptake of 6-epi-pravastatin by hepatocytes
   6-epipravastatin [extracellular space] + Bicarbonate [cytosol] <=> 6-epipravastatin [cytosol] + Bicarbonate [extracellular space]
   Genes: SLCO1B1 or SLCO2B1

155. Efflux of 6-epipravastatin into bile
   6-epipravastatin [cytosol] + ATP [cytosol] + H2O [cytosol] => 6-epipravastatin [extracellular space] + ADP [cytosol] + H+ [cytosol] + Phosphate [cytosol]
   Genes: ABCC2 or ABCG2 or ABCB11

156. 6-epi-pravastatin exit into portal blood
   6-epipravastatin [cytosol] <=> 6-epipravastatin [extracellular space]

157. Cerivastatin uptake by hepatocytes
   Cerivastatin [extracellular space] + Bicarbonate [cytosol] <=> Cerivastatin [cytosol] + Bicarbonate [extracellular space]
   Genes: SLCO1B1

158. Efflux of cerivastatin by P-gp or BCRP from the enterocytes into lumen
   ATP [cytosol] + Cerivastatin [cytosol] + H2O [cytosol] => ADP [cytosol] + Cerivastatin [extracellular space] + H+ [cytosol] + Phosphate [cytosol]
   Genes: ABCB1 or ABCG2

159. Cerivastatin uptake by hepatocytes by active transport
   ATP [cytosol] + Cerivastatin [extracellular space] + H2O [cytosol] => ADP [cytosol] + Cerivastatin [cytosol] + H+ [cytosol] + Phosphate [cytosol]

160. Cerivastatin uptake by enterocytes
   Cerivastatin [extracellular space] <=> Cerivastatin [cytosol]

161. CRVSitr
   Cerivastatin [cytosol] <=> Cerivastatin [endoplasmic reticulum]

162. Demethylation of cerivastatin to M1 in hepatocytes
   S-Adenosyl-L-homocysteine + Cerivastatin + 2 H+ + NADPH + O2 => S-Adenosyl-L-methionine + Cerivastatin-M1 + Hydrogen peroxide + NADP+  (endoplasmic reticulum)
   Genes: CYP2C8 or CYP3A4

163. Spontaneous conversion of glucuronide to cerivastatin-M22 in hepatocytes
   S-Adenosyl-L-methionine + Cerivastatin-M1-glucuronide => S-Adenosyl-L-homocysteine + Cerivastatin-M22 + D-Glucuronate + H+  (endoplasmic reticulum)

164. Demethylation of 13-O-desmethyl-tacrolimus to 13,31-O-Didesmethyl-tacrolimus in hepatocytes
   13-O-desmethyl tacrolimus, 13-DMT or M-I + S-Adenosyl-L-homocysteine + H+ => 13,31-O-Didesmethyl-tacrolimus + S-Adenosyl-L-methionine  (endoplasmic reticulum)

165. 13HTACRitr
   13,31-O-Didesmethyl-tacrolimus [endoplasmic reticulum] <=> 13,31-O-Didesmethyl-tacrolimus [cytosol]

166. Efflux of 13,31-O-Didesmethyl-tacrolimus into bile
   13,31-O-Didesmethyl-tacrolimus [cytosol] + ATP [cytosol] + H2O [cytosol] => 13,31-O-Didesmethyl-tacrolimus [extracellular space] + ADP [cytosol] + H+ [cytosol] + Phosphate [cytosol]

167. Exit of 13,31-O-Didesmethyl-tacrolimus into hepatic vein
   13,31-O-Didesmethyl-tacrolimus [cytosol] => 13,31-O-Didesmethyl-tacrolimus [extracellular space]

168. Spontaneous conversion of glucuronide to cerivastatin-M31 in hepatocytes
   S-Adenosyl-L-methionine + Cerivastatin-M23-glucuronide => S-Adenosyl-L-homocysteine + Cerivastatin-M31 + D-Glucuronate + H+  (endoplasmic reticulum)

169. Demethylation of 31-O-desmethyl-tacrolimus to 13,31-O-Didesmethyl-tacrolimus in hepatocytes
   31-DMT or M-II, 31-O-desmethyl tacrolimus + S-Adenosyl-L-homocysteine + H+ => 13,31-O-Didesmethyl-tacrolimus + S-Adenosyl-L-methionine  (endoplasmic reticulum)

170. TMACMPhr
   S-Adenosyl-L-methionine + H+ + NADPH + NAPQI + O2 + 3'-Phosphoadenylyl sulfate => S-Adenosyl-L-homocysteine + H2O + NADP+ + Adenosine 3',5'-bisphosphate + Thiomethyl-conjugate-acetaminophen  (endoplasmic reticulum)

171. Demthylation of tacrolimus to 13-O-desmethyl tacrolimus in hepatocytes
   S-Adenosyl-L-homocysteine + H+ + Tacrolimus => 13-O-desmethyl tacrolimus, 13-DMT or M-I + S-Adenosyl-L-methionine  (endoplasmic reticulum)

172. Demthylation of 13-O-desmethyl tacrolimus to 13,15-O-didesmethyl tacrolimus in hepatocytes
   13-O-desmethyl tacrolimus, 13-DMT or M-I + S-Adenosyl-L-homocysteine + H+ => 13,15-O-didesmethyl tacrolimus + S-Adenosyl-L-methionine  (endoplasmic reticulum)

173. 1513TACRitr
   13,15-O-didesmethyl tacrolimus [endoplasmic reticulum] <=> 13,15-O-didesmethyl tacrolimus [cytosol]

174. Efflux of 13,15-O-didesmethyl tacrolimus into intestinal lumen by ABC transporter
   13,15-O-didesmethyl tacrolimus [cytosol] + ATP [cytosol] + H2O [cytosol] => 13,15-O-didesmethyl tacrolimus [extracellular space] + ADP [cytosol] + H+ [cytosol] + Phosphate [cytosol]

175. Exit of 13,15-O-didesmethyl tacrolimus into portal blood
   13,15-O-didesmethyl tacrolimus [cytosol] <=> 13,15-O-didesmethyl tacrolimus [extracellular space]

176. 13DMTitr
   13-O-desmethyl tacrolimus, 13-DMT or M-I [endoplasmic reticulum] <=> 13-O-desmethyl tacrolimus, 13-DMT or M-I [cytosol]

177. Efflux of 13-O-desmethyl tacrolimus into intestinal lumen by ABC transporter
   13-O-desmethyl tacrolimus, 13-DMT or M-I [cytosol] + ATP [cytosol] + H2O [cytosol] => 13-O-desmethyl tacrolimus, 13-DMT or M-I [extracellular space] + ADP [cytosol] + H+ [cytosol] + Phosphate [cytosol]

178. Exit of 13-O-desmethyl tacrolimus into portal blood
   13-O-desmethyl tacrolimus, 13-DMT or M-I [cytosol] <=> 13-O-desmethyl tacrolimus, 13-DMT or M-I [extracellular space]

179. Demthylation of 15-O-desmethyl tacrolimus to 13,15-O-didesmethyl tacrolimus in hepatocytes
   15-DMT or M-III, 15-O-desmethyl tacrolimus + S-Adenosyl-L-homocysteine + H+ => 13,15-O-didesmethyl tacrolimus + S-Adenosyl-L-methionine  (endoplasmic reticulum)

180. Demethylation of 31-O-desmethyl tacrolimus to 15, 31-O-Didesmethyl-tacrolimus in hepatocytes
   31-DMT or M-II, 31-O-desmethyl tacrolimus + S-Adenosyl-L-homocysteine + H+ => 15, 31-O-Didesmethyl-tacrolimus + S-Adenosyl-L-methionine  (endoplasmic reticulum)

181. 1531TACRitr
   15, 31-O-Didesmethyl-tacrolimus [endoplasmic reticulum] <=> 15, 31-O-Didesmethyl-tacrolimus [cytosol]

182. Exit of 15, 31-O-Didesmethyl-tacrolimus into hepatic vein
   15, 31-O-Didesmethyl-tacrolimus [cytosol] => 15, 31-O-Didesmethyl-tacrolimus [extracellular space]

183. Efflux of 15, 31-O-Didesmethyl-tacrolimus into bile
   15, 31-O-Didesmethyl-tacrolimus [cytosol] + ATP [cytosol] + H2O [cytosol] => 15, 31-O-Didesmethyl-tacrolimus [extracellular space] + ADP [cytosol] + H+ [cytosol] + Phosphate [cytosol]

Subsystem: Drug metabolism